Relations of Homo sapiens COPB2 in Comparative Toxicogenomics Database, through Pathway Commons
Gene-to-gene relations here were derived automatically, often by joining two papers through a shared chemical. They need not mean that one gene acts on the other.

COPB2 is affected by 17beta-estradiol [PMID 16514628]; 17beta-hydroxy-17-methylestra-4,9,11-trien-3-one [PMID 17220478]; 2,2',4,4'-Tetrabromodiphenyl ether [PMID 31675489]; 4,4'-sulfonyldiphenol [PMID 31601247, 31945527, 34186270]; Arsenic Trioxide [PMID 25419056]; Bisphenol B [PMID 34186270]; Delta(9)-tetrahydrocannabinol [PMID 18454173]; FR900359 [PMID 37730182]; Lactic Acid [PMID 30851411]; Resveratrol [PMID 23557933]; Salinomycin [PMID 19682730]; afimoxifene [PMID 16514628]; aristolochic acid A [PMID 33212167]; atrazine [PMID 22378314]; bicalutamide [PMID 16631469]; bisphenol A [PMID 34186270, 37567409]; caffeine [PMID 35688186]; cisplatin [PMID 27594783]; cyclosporin A [PMID 20106945]; diazinon [PMID 22964155]; dicrotophos [PMID 28302478]; fulvestrant [PMID 16514628, 31601247]; hydrogen peroxide [PMID 20044591]; ivermectin [PMID 32959892]; nickel atom [PMID 23195993].
COPB2 is affected by ozone [PMID 35430440]; picoxystrobin [PMID 33512557]; raloxifene hydrochloride [PMID 16514628]; ribonucleotide; sodium arsenite [PMID 30528433]; tunicamycin [PMID 22378314]; valproic acid [PMID 19101580, 25979313].
COPB2 is in a complex with NDRG1.